Curated chemical-gene interactions, Comparative Toxicogenomics Database
Organism: Homo sapiens

The compound binds to protein:
- SERPINA7, TTR (PMID 20804816)

Compound: 2'-hydroxy-2,3',4,5'-tetrabromodipheyl ether (MeSH C561157)
